Plasmodium falciparum bifunctional dihydrofolate reductase-thymidylate synthase
Class: protein
Family: Folate biosynthesis enzymes

Ligands:
1. Approved drug: pyrimethamine (pIC50 5.0; plasmodium falciparum k1; [3H]-hypoxanthine incorporation; PMID 22363211)
2. Approved drug: pyrimethamine (pIC50 7.2; plasmodium falciparum tm4; [3H]-hypoxanthine incorporation assay using wild-type P. falciparum (TM4); PMID 23035243)
3. Approved drug: pyrimethamine (pIC50 8.3; plasmodium falciparum d6; [3H]-hypoxanthine incorporation; PMID 22363211)
4. Approved drug: pyrimethamine (pIC50 4.0; plasmodium falciparum v1/s; [3H]-hypoxanthine incorporation assay using quadruple mutant P. falciparum (V1/S); PMID 23035243)
5. Approved drug: pyrimethamine (pIC50 5.0; plasmodium falciparum v1/s; [3H]-hypoxanthine incorporation; PMID 22363211)
6. Approved drug: pyrimethamine (pIC50 5.0; plasmodium falciparum w2; [3H]-hypoxanthine incorporation; PMID 22363211)
7. Approved drug: pyrimethamine (pIC50 5.1; plasmodium falciparum tm90c2a; [3H]-hypoxanthine incorporation; PMID 22363211)
8. Approved drug: pyrimethamine (pIC50 7.8; plasmodium falciparum nf54; [3H]-hypoxanthine incorporation; PMID 22363211)
9. Approved drug: pyrimethamine (pIC50 5.2; plasmodium falciparum 7g8; [3H]-hypoxanthine incorporation; PMID 22363211)
10. P218 (pEC50 7.9; plasmodium falciparum; Primary human hepatocyte assay to assess inhibition of hepatic schizonts (prophylactic activity); PMID 29743474)
11. P218 (pIC50 7.2; plasmodium falciparum v1/s; [3H]-hypoxanthine incorporation; PMID 23035243)
12. P218 (pIC50 8.4; plasmodium falciparum nf54; Induction of male gamete activation (exflagellation) following 48 hour exposure of mature gametocytes to P218; PMID 33713651)
13. P218 (pEC50 7.3; plasmodium vivax; Primary human hepatocyte assay to assess inhibition of hepatic schizonts (prophylactic activity); PMID 29743474)
14. P218 (pIC50 8.3; plasmodium falciparum tm4; [3H]-hypoxanthine incorporation; PMID 23035243)
15. cycloguanil (pIC50 8.8; plasmodium falciparum d6; [3H]-hypoxanthine incorporation; PMID 22363211)
16. cycloguanil (pIC50 5.0; plasmodium falciparum v1/s; [3H]-hypoxanthine incorporation; PMID 22363211)
17. cycloguanil (pIC50 5.4; plasmodium falciparum tm90c2a; [3H]-hypoxanthine incorporation; PMID 22363211)
18. cycloguanil (pIC50 6.4; plasmodium falciparum 7g8; [3H]-hypoxanthine incorporation; PMID 22363211)
19. cycloguanil (pIC50 6.0; plasmodium falciparum w2; [3H]-hypoxanthine incorporation; PMID 22363211)
20. cycloguanil (pIC50 6.3; plasmodium falciparum k1; [3H]-hypoxanthine incorporation; PMID 22363211)
21. cycloguanil (pIC50 8.4; plasmodium falciparum nf54; [3H]-hypoxanthine incorporation; PMID 22363211)